Reaction: L-Glutaminyl-peptide (MNXM729171) = NH4(+) (MNXM729302) + 5-Oxoprolyl-peptide (MNXM738157)
Not balanced or not checked.

The same reaction in each source database:
- ModelSEED: L-Glutaminyl-peptide = NH3 + 5-Oxoprolyl-peptide

Names: L-Glutaminyl-peptide gamma-gluramyltransferase (cyclizing); R04058; glutaminyl-peptide cyclotransferase
EC numbers: 2.3.2.5 (glutaminyl-peptide cyclotransferase)
Source identifiers: ModelSEED rxn02849
MetaNetX MNXR148530
